L-threonine biosynthesis in Beijerinckia indica subsp. indica (strain ATCC 9039 / DSM 1715 / NCIMB 8712)

Class: Amino-acid biosynthesis

Sub-pathway: L-threonine from L-aspartate
Step 4 of 5: Homoserine kinase, gene thrB (Bind_2334), UniProt B2IHG2, EC 2.7.1.39
  L-homoserine + ATP = O-phospho-L-homoserine + ADP + H(+) [RHEA:13985]
  Evidence for the pathway: by sequence model
